Disease: Acute heart failure
KEGG disease H01631
Category: Cardiovascular disease

Acute heart failure (AHF) can be defined as a heterogeneous syndrome of signs and symptoms of new-onset or gradual/rapidly worsening heart failure (HF), requiring urgent therapy. Intrinsic cardiac abnormalities and comorbid conditions, including lung and renal disease, and sleep-disordered breathing, can contribute to the development of AHF. Factors triggering AHF may include ischemia, hypertension, arrhythmias, noncardiac comorbidities, and administered drugs, etc. Because of the poor clinical outcome and the relevant associated morbidity and mortality, it remains a major public health issue with a substantial socioeconomic burden.

Genes:
  PPA2 (inorganic pyrophosphatase 2)

Drugs:
  Milrinone lactate
  Sodium nitroprusside

Subgroups:
  Sudden cardiac failure, infantile (SCFI)
  Sudden cardiac failure, alcohol-induced (SCFAI)

Classification:
  Human diseases in ICD-11 classification > 11 Diseases of the circulatory system > Heart failure > BD1Y  Other specified heart failure

Cross-references:
  ICD-11: BD1Y
  MeSH: D006333
  OMIM: 617222 617223

References:
  Mentz RJ and O'Connor CM. Pathophysiology and clinical evaluation of acute heart failure. Nat Rev Cardiol 13:28-35 (2016) doi:10.1038/nrcardio.2015.134
  Ponikowski P and Jankowska EA. Pathogenesis and clinical presentation of acute heart failure. Rev Esp Cardiol (Engl Ed) 68:331-7 (2015) doi:10.1016/j.rec.2015.02.001
  Chowdhury P et al. The use of biomarkers in the patient with heart failure. Curr Cardiol Rep 15:372 (2013) doi:10.1007/s11886-013-0372-4
  Kennedy H et al. Sudden Cardiac Death Due to Deficiency of the Mitochondrial Inorganic Pyrophosphatase PPA2. Am J Hum Genet 99:674-682 (2016) PMID:27523597 [SCFI_SCFAI]
  Guimier A et al. Biallelic PPA2 Mutations Cause Sudden Unexpected Cardiac Arrest in Infancy. Am J Hum Genet 99:666-673 (2016) PMID:27523598 [SCFI]
